Kinetic measurements of one enzymatic reaction
Lactococcus lactis subsp. lactis: galactose-6-phosphate isomerase (EC 5.3.1.26). Source: Plasmid linkage of the D-tagatose 6-phosphate pathway in Streptococcus lactis: effect on lactose and galactose metabolism (PMID 6294064).
  reverse direction

Reaction: D-Galactose 6-phosphate <-> D-Tagatose 6-phosphate (SABIO-RK)